EC 1.1.99.18: cellobiose dehydrogenase (acceptor) (BRENDA) (part 7 of 11)
Reaction: cellobiose + acceptor = cellobiono-1,5-lactone + reduced acceptor

Protein in Gelatoporia subvermispora: cdh (B6D1P2) [Harreither 2009]
Substrates and products in Gelatoporia subvermispora: cellobiose + 2,6-dichloroindophenol -> ? [Harreither 2009]; cellobiose + cytochrome c -> ? [Harreither 2009]; D-glucose + 2,6-dichloroindophenol -> ? [Harreither 2009]; D-glucose + cytochrome c -> ? [Harreither 2009]; lactose + 1,4-benzoquinone -> ? [Harreither 2009]; lactose + 2,6-dichloroindophenol -> ? [Harreither 2009]; lactose + cytochrome c -> ? [Harreither 2009]; lactose + ferricenium -> ? [Harreither 2009]; lactose + ferricyanide -> ? [Harreither 2009]; maltose + 2,6-dichloroindophenol -> ? [Harreither 2009]; maltose + cytochrome c -> ? [Harreither 2009]
Cofactors in Gelatoporia subvermispora: FAD [Harreither 2009]; heme [Harreither 2009]
Inhibitors (-) in Gelatoporia subvermispora: cellobiose (substrate inhibition) [Harreither 2009]; cytochrome c (substrate inhibition) [Harreither 2009]
Ki in Gelatoporia subvermispora: 0.195 mM for cytochrome c (cellobiose as substrate, pH 3.5) [Harreither 2009]; 125 mM for cellobiose (2,6-dichloroindophenol as electron acceptor) [Harreither 2009]; 150 mM for cellobiose (cytochrome c as electron acceptor) [Harreither 2009]
KM in Gelatoporia subvermispora: 0.00032 mM for ferricenium (cellobiose as substrate, pH 3.5) [Harreither 2009]; 0.00094 mM for cytochrome c (cellobiose as substrate, pH 3.5) [Harreither 2009]; 0.011 mM for ferricyanide (cellobiose as substrate, pH 3.5) [Harreither 2009]; 0.012 mM for 2,6-dichloroindophenol (cellobiose as substrate, pH 4.5) [Harreither 2009]; 0.026 mM for 1,4-benzoquinone (cellobiose as substrate, pH 3.5) [Harreither 2009]; 0.082 mM for cellobiose (cytochrome c as electron acceptor) [Harreither 2009]; 0.14 mM for cellobiose (2,6-dichloroindophenol as electron acceptor) [Harreither 2009]; 4.3 mM for lactose (cytochrome c as electron acceptor) [Harreither 2009]; 4.4 mM for lactose (2,6-dichloroindophenol as electron acceptor) [Harreither 2009]; 280 mM for maltose (cytochrome c as electron acceptor) [Harreither 2009]; 300 mM for maltose (2,6-dichloroindophenol as electron acceptor) [Harreither 2009]; 3300 mM for D-glucose (2,6-dichloroindophenol as electron acceptor) [Harreither 2009]; 3800 mM for D-glucose (cytochrome c as electron acceptor) [Harreither 2009]
kcat in Gelatoporia subvermispora: 0.91 s-1 for maltose (cytochrome c as electron acceptor) [Harreither 2009]; 1.03 s-1 for maltose (2,6-dichloroindophenol as electron acceptor) [Harreither 2009]; 2-8 s-1 for lactose (2,6-dichloroindophenol as electron acceptor) [Harreither 2009]; 3.4 s-1 for D-glucose (cytochrome c as electron acceptor) [Harreither 2009]; 3.8 s-1 for D-glucose (2,6-dichloroindophenol as electron acceptor) [Harreither 2009]; 25 s-1 for cellobiose (2,6-dichloroindophenol as electron acceptor) [Harreither 2009]; 26 s-1 for cellobiose (cytochrome c as electron acceptor) [Harreither 2009]; 27 s-1 for lactose (cytochrome c as electron acceptor) [Harreither 2009]; 29 s-1 for 2,6-dichloroindophenol (cellobiose as substrate, pH 4.5) [Harreither 2009]; 45 s-1 for 1,4-benzoquinone (cellobiose as substrate, pH 3.5) [Harreither 2009]; 58 s-1 for ferricenium (cellobiose as substrate, pH 3.5) [Harreither 2009]; 60 s-1 for cytochrome c (cellobiose as substrate, pH 3.5) [Harreither 2009]; 61 s-1 for ferricyanide (cellobiose as substrate, pH 3.5) [Harreither 2009]
Specific activity in Gelatoporia subvermispora: 20.3 µmol/min/mg [Harreither 2009]
Post-translational modification in Gelatoporia subvermispora: glycoprotein (2 glycoforms) [Harreither 2009]
Subunits in Gelatoporia subvermispora: x * 84000 (PNGase treated), two subunit-glycoforms: 98000 and 87000, SDS-PAGE [Harreither 2009]
Molecular weight in Gelatoporia subvermispora: 84000 Da (x * 84000 (PNGase treated), two subunit-glycoforms: 98000 and 87000, SDS-PAGE) [Harreither 2009]
pH optimum in Gelatoporia subvermispora: 3.5 (lactose as substrate, 1,4-benzoquinone or ferricenium or cytochrome c as electron acceptor) [Harreither 2009]; 4.5 (lactose as substrate, 2,6-dichloroindophenol as electron acceptor) [Harreither 2009]
pH range in Gelatoporia subvermispora: 2.5-6.5 (lactose as substrate, 2,6-dichloroindophenol or 1,4-benzoquinone or ferricenium as electron acceptor) [Harreither 2009]; 2.5-4.5 (lactose as substrate, cytochrome c as electron acceptor) [Harreither 2009]
Temperature optimum in Gelatoporia subvermispora: 35 °C (broad optimum: 30°C-40°C, lactose as substrate, cytochrome c as electron acceptor, pH 3.5) [Harreither 2009]; 60 °C (lactose as substrate, 2,6-dichloroindophenol as electron acceptor, pH 4.5) [Harreither 2009]
Temperature range in Gelatoporia subvermispora: 20-60 °C (lactose as substrate, cytochrome c as electron acceptor, pH 3.5 (analysis starts at 20°C)) [Harreither 2009]; 20-70 °C (lactose as substrate, 2,6-dichloroindophenol as electron acceptor, pH 4.5 (analysis starts at 20°C)) [Harreither 2009]
pI in Gelatoporia subvermispora: 3 (one of the two glycoforms, calculated: 4.2) [Harreither 2009]; 3.1 (one of the two glycoforms, calculated: 4.2) [Harreither 2009]
Purification in Gelatoporia subvermispora: diafiltration, ion exchange chromatography, hydrophobic interaction chromatography, ion exchange chromatography [Harreither 2009]
Names used in Gelatoporia subvermispora: cellobiose (acceptor) 1-oxidoreductase [Harreither 2009]; cellobiose dehydrogenase [Harreither 2009]

Protein in Schizophyllum commune: white-rot fungus [Fang 1998]; studied in [Henriksson 2000]; Basidiomycete [Zamocky 2006]
Natural substrates and products in Schizophyllum commune: cellobiose + acceptor -> cellobiono-1,5-lactone + reduced acceptor [Zamocky 2006]; lactose + acceptor -> 4-O-(beta-D-galactopyranosyl)-D-glucono-1,5-lactone + reduced acceptor [Zamocky 2006]
Substrates and products in Schizophyllum commune: cellobiose + 2,6-dichlorophenolindophenol <=> cellobiono-1,5-lactone + reduced 2,6-dichlorophenolindophenol [Fang 1998]; cellobiose + acceptor -> cellobiono-1,5-lactone + reduced acceptor (electron acceptors: cytochrome c, 2,6-dichlorphenolindophenol, ferricyanide. O2 is reduced to H2O2) [Fang 1998]; cellobiose + cytochrome c <=> cellobiono-1,5-lactone + reduced cytochrome c [Fang 1998]; cellobiose + ferricyanide <=> cellobiono-1,5-lactone + ferrocyanide [Fang 1998]; cellopentaose + acceptor -> cellopentaono-1,5-lactone + reduced acceptor [Fang 1998]; cellotetraose + acceptor -> cellotetrono-1,5-lactone + reduced acceptor [Fang 1998]; cellotriose + acceptor -> cellotriono-1,5-lactone + reduced acceptor [Fang 1998]; lactose + acceptor -> 4-O-(beta-D-galactopyranosyl)-D-glucono-1,5-lactone + reduced acceptor [Fang 1998]; cellobiose + acceptor -> cellobiono-1,5-lactone + reduced acceptor [Henriksson 2000]
Cofactors in Schizophyllum commune: FAD [Fang 1998]; heme b [Fang 1998]; FAD (one dinucleotide per CDH molecule) [Zamocky 2006]; heme (protoporphyrin IX, protoheme IX, heme b, one heme per CDH molecule) [Zamocky 2006]
Inhibitors (-) in Schizophyllum commune: Ag+ (2 mM, 70% inhibition after 6 h) [Fang 1998]; Hg2+ (2 mM, 20% inhibition after 6 h) [Fang 1998]; SDS (5 mM, complete inhibition) [Fang 1998]; Zn2+ (2 mM, 60% inhibition after 6 h) [Fang 1998]
KM in Schizophyllum commune: 0.0028 mM for cytochrome c [Fang 1998]; 0.01 mM for 2,6-dichlorphenolindophenol [Fang 1998]; 0.03 mM for cellobiose [Fang 1998, Zamocky 2006]; 0.058 mM for cellotriose [Fang 1998]; 0.06 mM for cellotetraose [Fang 1998]; 0.071 mM for ferricyanide [Fang 1998]; 0.085 mM for cellopentaose [Fang 1998]; 0.108 mM for lactose [Fang 1998, Zamocky 2006]
kcat in Schizophyllum commune: 6 s-1 for lactose [Fang 1998]; 10 s-1 for cellopentaose [Fang 1998]; 12 s-1 for cellotriose [Fang 1998]; 12 s-1 for cellotetraose [Fang 1998]; 13 s-1 for cellobiose [Fang 1998]; 13.5 s-1 for ferricyanide [Fang 1998]; 25 s-1 for cytochrome c [Fang 1998]; 63 s-1 for 2,6-dichlorphenolindophenol [Fang 1998]
Specific activity in Schizophyllum commune: 11.4 µmol/min/mg [Fang 1998]
Localisation in Schizophyllum commune: extracellular [Fang 1998, Henriksson 2000]
Source tissue in Schizophyllum commune: culture medium [Fang 1998, Henriksson 2000]
Post-translational modification in Schizophyllum commune: glycoprotein (14% carbohydrate content) [Fang 1998]; glycoprotein [Zamocky 2006]
Subunits in Schizophyllum commune: x * 102000, SDS-PAGE [Fang 1998]; monomer [Zamocky 2006]
Molecular weight in Schizophyllum commune: 102000 Da (x * 102000, SDS-PAGE) [Fang 1998]
pH optimum in Schizophyllum commune: 4.5 [Fang 1998, Zamocky 2006]
Temperature optimum in Schizophyllum commune: 30 °C [Zamocky 2006]
pH stability in Schizophyllum commune: 4-11 (at 30°C stable for 24 h, at pH 3.5 almost 40% activity are lost within 12 h) [Fang 1998]
Thermal stability in Schizophyllum commune: 35 °C (loss of 40% activity after 8 h at 45°C, enzyme is almost completely inactivated after 4 h at 50°) [Fang 1998]
Storage in Schizophyllum commune: 4°C, several months [Fang 1998]
Oxidation stability in Schizophyllum commune: very stable against H2O2 inactivation, 25 mM H2O2, pH 5.0, no loss in activity after 24 h, at 50 mM H2O2 27% enzyme activity are lost within 12 h, at 1 mM H2O2 with addition of 2 mM cellobiose and 0.05 mM FeCl3 all enzyme activity is lost within 4 h [Fang 1998]
Purification in Schizophyllum commune: ammonium sulfate, DEAE-Sephadex A50, Sephadex G-100 [Fang 1998]
Application in Schizophyllum commune: analysis (enzyme is used in highly selective amperometric biosensors) [Henriksson 2000]
Names used in Schizophyllum commune: Cdh [Zamocky 2006]; cellobiose dehydrogenase [Zamocky 2006]; cellobiose oxidase [Zamocky 2006]; cellobiose:(acceptor) 1-oxidoreductase [Zamocky 2006]; cellobiose:quinone oxidoreductase [Zamocky 2006]

Protein in Dichomera saubinetii: cdhIIA (E7D6C1) [Harreither 2011, Scheiblbrandner 2020]; studied in [Harreither 2012b]
Substrates and products in Dichomera saubinetii: cellobiose + 2,6-dichloroindophenol -> cellobiono-1,5-lactone + reduced 2,6-dichloroindophenol [Harreither 2011]; D-glucose + 2,6-dichloroindophenol -> D-glucono-1,5-lactone + reduced 2,6-dichloroindophenol [Harreither 2011]; lactose + 2,6-dichloroindophenol -> 4-O-(beta-D-galactopyranosyl)-D-glucono-1,5-lactone + reduced 2,6-dichloroindophenol [Harreither 2011]; lactose + cytochrome c -> 4-O-(beta-D-galactopyranosyl)-D-glucono-1,5-lactone + reduced cytochrome c [Harreither 2011]; maltose + oxidized 2,6-dichlorophenolindophenol -> 4-O-(alpha-D-glucopyranosido)-D-glucono-1,5-lactone + reduced 2,6-dichlorophenolindophenol [Harreither 2011]; cellobiose + cytochrome c -> cellobiono-1,5-lactone + reduced cytochrome c [Harreither 2012b]; D-glucose + 2,6-dichlorophenol indophenol -> D-glucono-1,5-lactone + reduced 2,6-dichlorophenol indophenol [Harreither 2012b]; lactose + 2,6-dichlorophenol indophenol -> 4-O-(beta-D-galactopyranosyl)-D-glucono-1,5-lactone + reduced 2,6-dichlorophenol indophenol [Harreither 2012b]; maltose + oxidized 2,6-dichlorophenolindophenol -> ? + reduced 2,6-dichlorophenolindophenol [Harreither 2012b]; cellobiose + acceptor -> cellobiono-1,5-lactone + reduced acceptor [Scheiblbrandner 2020]
Cofactors in Dichomera saubinetii: FAD [Harreither 2012b]; heme b [Harreither 2012b]; FAD (flavocytochrome. Electrochemical methods are used to study the redox potentials of the FAD and the heme b cofactors) [Scheiblbrandner 2020]; heme b (flavocytochrome. Electrochemical methods are used to study the redox potentials of the FAD and the heme b cofactors) [Scheiblbrandner 2020]
KM in Dichomera saubinetii: 0.125 mM for cellobiose (at pH 5.0 and 30°C) [Harreither 2011]; 0.215 mM for lactose (at pH 5.0 and 30°C) [Harreither 2011]; 8 mM for maltose (at pH 5.0 and 30°C) [Harreither 2011]; 79 mM for D-glucose (at pH 5.0 and 30°C) [Harreither 2011]; 0.0057 mM for cytochrome c (at pH 5.0 and 30°C) [Harreither 2012b]; 0.0058 mM for 2,6-dichlorophenol indophenol (at pH 5.0 and 30°C) [Harreither 2012b]; 0.012 mM for cellobiose (at pH 5.0 and 30°C) [Harreither 2012b]; 0.048 mM for lactose (at pH 5.0 and 30°C) [Harreither 2012b]; 13 mM for maltose (at pH 5.0 and 30°C) [Harreither 2012b]; 770 mM for D-glucose (at pH 5.0 and 30°C) [Harreither 2012b]
kcat in Dichomera saubinetii: 1.38 s-1 for maltose (at pH 5.0 and 30°C) [Harreither 2011]; 23.6 s-1 for D-glucose (at pH 5.0 and 30°C) [Harreither 2011]; 27.8 s-1 for cellobiose (at pH 5.0 and 30°C) [Harreither 2011]; 28.9 s-1 for lactose (at pH 5.0 and 30°C) [Harreither 2011]; 1.2 s-1 for maltose (at pH 5.0 and 30°C) [Harreither 2012b]; 9.2 s-1 for lactose (at pH 5.0 and 30°C) [Harreither 2012b]; 9.4 s-1 for cellobiose (at pH 5.0 and 30°C) [Harreither 2012b]; 16.2 s-1 for D-glucose (at pH 5.0 and 30°C) [Harreither 2012b]; 22.6 s-1 for 2,6-dichlorophenol indophenol (at pH 5.0 and 30°C) [Harreither 2012b]; 25.2 s-1 for cytochrome c (at pH 5.0 and 30°C) [Harreither 2012b]
kcat/KM in Dichomera saubinetii: 0.175 mM-1 s-1 for maltose (at pH 5.0 and 30°C) [Harreither 2011]; 0.3 mM-1 s-1 for D-glucose (at pH 5.0 and 30°C) [Harreither 2011]; 134 mM-1 s-1 for lactose (at pH 5.0 and 30°C) [Harreither 2011]; 222 mM-1 s-1 for cellobiose (at pH 5.0 and 30°C) [Harreither 2011]; 0.021 mM-1 s-1 for D-glucose (at pH 5.0 and 30°C) [Harreither 2012b]; 0.09 mM-1 s-1 for maltose (at pH 5.0 and 30°C) [Harreither 2012b]; 190 mM-1 s-1 for lactose (at pH 5.0 and 30°C) [Harreither 2012b]; 760 mM-1 s-1 for cellobiose (at pH 5.0 and 30°C) [Harreither 2012b]; 3900 mM-1 s-1 for 2,6-dichlorophenol indophenol (at pH 5.0 and 30°C) [Harreither 2012b]; 4400 mM-1 s-1 for cytochrome c (at pH 5.0 and 30°C) [Harreither 2012b]
Specific activity in Dichomera saubinetii: 12.3 µmol/min/mg (after 26.3fold purification, at pH 4.0 and 37°C) [Harreither 2011]; 13.2 µmol/min/mg (after 26.3fold purification, at pH 5.5 and 37°C) [Harreither 2011]
Subunits in Dichomera saubinetii: x * 115000, SDS-PAGE [Harreither 2011]; x * 86721, calculated from amino acid sequence [Harreither 2011]
Molecular weight in Dichomera saubinetii: 86721 Da (x * 86721, calculated from amino acid sequence) [Harreither 2011]; 115000 Da (x * 115000, SDS-PAGE) [Harreither 2011]
pH optimum in Dichomera saubinetii: 5 [Harreither 2011]
pI in Dichomera saubinetii: 4.2 (isoelectric focusing) [Harreither 2011]; 5 (calculated from amino acid sequence) [Harreither 2011]
Purification in Dichomera saubinetii: DEAE-Sepharose column chromatography and phenyl-Source column chromatography [Harreither 2011]
Application in Dichomera saubinetii: biotechnology (class II cellobiose dehydrogenases are potential candidates for glucose biosensors and biofuel cell anodes) [Harreither 2012b]
Names used in Dichomera saubinetii: Cdh [Harreither 2011, Harreither 2012b, Scheiblbrandner 2020]

Protein in Trametes sanguinea: studied in [Vanhulle 2007]; S5RVR8 [Sulej 2013a]; S5RVR8 (i.e. Pycnoporus sanguineus (FCL199)) [Sulej 2021]
Substrates and products in Trametes sanguinea: cellobiose + 2,6-dichlorophenol-indophenol -> cellobiono-1,5-lactone + reduced 2,6-dichlorophenol-indophenol (2,6-dichlorophenol-indophenol decolouration assay, decolourisation of the anthraquinonic dyes ABu62 and ABu281, no activity in RBu19) [Vanhulle 2007]; cellobiose + 2,6-dichlorophenolindophenol -> cellobiono-1,5-lactone + reduced 2,6-dichlorophenolindophenol [Sulej 2013a]; lactose + 2,6-dichlorophenolindophenol -> lactono-1,5-lactone + reduced 2,6-dichlorophenolindophenol [Sulej 2013a]; lactose + cytochrome c -> lactono-1,5-lactone + reduced cytochrome c [Sulej 2013a]; maltose + 2,6-dichlorophenolindophenol -> maltono-1,5-lactone + reduced 2,6-dichlorophenolindophenol [Sulej 2013a]; cellobiose + 2,6-dichloroindophenol -> cellobiono-1,5-lactone + reduced 2,6-dichloroindophenol [Sulej 2021]; lactose + 2,6-dichloroindophenol -> 4-O-(beta-D-galactopyranosyl)-D-glucono-1,5-lactone + reduced 2,6-dichloroindophenol [Sulej 2021]
Cofactors in Trametes sanguinea: FAD [Sulej 2013a]; heme [Sulej 2013a]
Inhibitors (-) in Trametes sanguinea: Co2+ (91% residual activity at 100 mM) [Sulej 2013a]; Cu2+ (4% residual activity at 100 mM) [Sulej 2013a]; CuSO4 (86% residual activity at 100 mM) [Sulej 2013a]; EDTA (59% residual activity at 100 mM) [Sulej 2013a]; imidazole (48% residual activity at 100 mM) [Sulej 2013a]; KCN (28% residual activity at 100 mM) [Sulej 2013a]; MgSO4 (95% residual activity at 100 mM) [Sulej 2013a]; MnSO4 (88% residual activity at 100 mM) [Sulej 2013a]; not inhibited by NaN3, NaBr, NaCl, MgCl2, MnCl2, Na2SO4, and ZnSO4 [Sulej 2013a]; NaF (55% residual activity at 100 mM) [Sulej 2013a]; NaNO3 (92% residual activity at 100 mM) [Sulej 2013a]; potassium fluoride (63% residual activity at 100 mM) [Sulej 2013a]; potassium iodide (79% residual activity at 100 mM) [Sulej 2013a]; SDS (5% residual activity at 100 mM) [Sulej 2013a]; Zn2+ (86% residual activity at 100 mM) [Sulej 2013a]
KM in Trametes sanguinea: 0.056 mM for cellobiose (at pH 4.5 and 30°C) [Sulej 2013a]; 0.73 mM for lactose (at pH 4.5 and 30°C) [Sulej 2013a]; 60.7 mM for maltose (at pH 4.5 and 30°C) [Sulej 2013a]; for cellobiose (addition of polysaccharides modifies the Km-value, depending on incubation temperature and incubation time) [Sulej 2021]; for lactose (addition of polysaccharides modifies the Km-value, depending on incubation temperature and incubation time) [Sulej 2021]; 0.158 mM for cellobiose (pH 4.5, 30°C, without polysaccharide) [Sulej 2021]; 2.9 mM for lactose (pH 4.5, 30°C, without polysaccharide) [Sulej 2021]
kcat in Trametes sanguinea: for cellobiose (addition of polysaccharides modifies the turnover numer, depending on incubation temperature and incubation time) [Sulej 2021]; for lactose (addition of polysaccharides modifies the turnover numer, depending on incubation temperature and incubation time) [Sulej 2021]; 11.73 s-1 for cellobiose (pH 4.5, 30°C, without polysaccharide) [Sulej 2021]; 14.3 s-1 for lactose (pH 4.5, 30°C, without polysaccharide) [Sulej 2021]
Specific activity in Trametes sanguinea: 15.5 µmol/min/mg (culture filtrate, with lactose and cytochrome c as substrates, at pH 4.5 and 30°C) [Sulej 2013a]; 32.3 µmol/min/mg (culture filtrate, with lactose and 2,6-dichlorophenolindophenol as substrates, at pH 4.5 and 30°C) [Sulej 2013a]; 1416 µmol/min/mg (after 91.4fold purification, with lactose and cytochrome c as substrates, at pH 4.5 and 30°C) [Sulej 2013a]; 1770 µmol/min/mg (after 54.7fold purification, with lactose and ,6-dichlorophenolindophenol as substrates, at pH 4.5 and 30°C) [Sulej 2013a]
Subunits in Trametes sanguinea: x * 113400, calculated from amino acid sequence [Sulej 2013a]
Molecular weight in Trametes sanguinea: 113400 Da [Sulej 2013a]
pH optimum in Trametes sanguinea: 4.5 [Sulej 2013a, Sulej 2021]
pH range in Trametes sanguinea: 3-6 (more than 50% activity between pH 3.0 and 6.0) [Sulej 2013a]
Temperature optimum in Trametes sanguinea: 50 °C (with 2,6-dichlorophenolindophenol as cosubstrate) [Sulej 2013a]; 70 °C (with cytochrome c as cosubstrate) [Sulej 2013a]
Temperature range in Trametes sanguinea: 50-80 °C (more than 50% activity between 50 and 80°C) [Sulej 2013a]
pI in Trametes sanguinea: 4.2 (isoelectric focusing) [Sulej 2013a]
Stability in Trametes sanguinea: the presence of polysaccharide preparations enhances the stability of cellobiose dehydrogenase compared to the control value at 4°C. The highest stabilization effect is observed for the enzyme modified with Rh110EPS [Sulej 2021]
Purification in Trametes sanguinea: ammonium sulfate precipitation, DEAE-Sepharose column chromatography, phenyl-Sepharose column chromatography, and Sephadex G-50 gel filtration [Sulej 2013a]
Application in Trametes sanguinea: industry (decolourisation of waste water in textile dyeing industry, CDH displays a synergism with laccases in the decolourisation of ABu62, an anthraquinonic dye, and an antagonism with laccases in the decolourisation of the anthraquinonic dyes ABu281 and RBu19) [Vanhulle 2007]
Names used in Trametes sanguinea: cellobiose dehydrogenase (CDH) [Vanhulle 2007]; Cdh [Sulej 2013a, Sulej 2021]; CDH1 [Sulej 2013a]; cellobiose (acceptor) 1-oxidoreductase [Sulej 2013a]

Protein in Stachybotrys bisbyi: cdhIIA1 (E7D6C4) [Harreither 2011]; studied in [Harreither 2012b]
Substrates and products in Stachybotrys bisbyi: cellobiose + 2,6-dichloroindophenol -> cellobiono-1,5-lactone + reduced 2,6-dichloroindophenol [Harreither 2011]; D-glucose + oxidized 2,6-dichlorophenolindophenol -> D-glucono-1,5-lactone + reduced 2,6-dichlorophenolindophenol [Harreither 2011]; lactose + 2,6-dichloroindophenol -> 4-O-(beta-D-galactopyranosyl)-D-glucono-1,5-lactone + reduced 2,6-dichloroindophenol [Harreither 2011]; lactose + cytochrome c -> 4-O-(beta-D-galactopyranosyl)-D-glucono-1,5-lactone + reduced cytochrome c [Harreither 2011]; maltose + oxidized 2,6-dichlorophenolindophenol -> 4-O-(alpha-D-glucopyranosido)-D-glucono-1,5-lactone + reduced 2,6-dichlorophenolindophenol [Harreither 2011]; cellobiose + cytochrome c -> cellobiono-1,5-lactone + reduced cytochrome c [Harreither 2012b]; D-glucose + 2,6-dichlorophenol indophenol -> D-glucono-1,5-lactone + reduced 2,6-dichlorophenol indophenol [Harreither 2012b]; lactose + 2,6-dichlorophenol indophenol -> 4-O-(beta-D-galactopyranosyl)-D-glucono-1,5-lactone + reduced 2,6-dichlorophenol indophenol [Harreither 2012b]; maltose + oxidized 2,6-dichlorophenolindophenol -> ? + reduced 2,6-dichlorophenolindophenol [Harreither 2012b]
Cofactors in Stachybotrys bisbyi: FAD [Harreither 2012b]; heme b [Harreither 2012b]
KM in Stachybotrys bisbyi: 0.17 mM for cellobiose (at pH 5.5 and 30°C) [Harreither 2011]; 0.185 mM for lactose (at pH 5.5 and 30°C) [Harreither 2011]; 50 mM for maltose (at pH 5.5 and 30°C) [Harreither 2011]; 17000 mM for D-glucose (at pH 5.´5 and 30°C) [Harreither 2011]; 0.0024 mM for 2,6-dichlorophenol indophenol (at pH 5.0 and 30°C) [Harreither 2012b]; 0.0049 mM for cytochrome c (at pH 5.0 and 30°C) [Harreither 2012b]; 0.007 mM for cellobiose (at pH 5.0 and 30°C) [Harreither 2012b]; 0.032 mM for lactose (at pH 5.0 and 30°C) [Harreither 2012b]; 24 mM for maltose (at pH 5.0 and 30°C) [Harreither 2012b]; 230 mM for D-glucose (at pH 5.0 and 30°C) [Harreither 2012b]
kcat in Stachybotrys bisbyi: 0.51 s-1 for maltose (at pH 5.5 and 30°C) [Harreither 2011]; 19.9 s-1 for cellobiose (at pH 5.5 and 30°C) [Harreither 2011]; 20.2 s-1 for lactose (at pH 5.5 and 30°C) [Harreither 2011]; 24.2 s-1 for D-glucose (at pH 5.5 and 30°C) [Harreither 2011]; 0.2 s-1 for maltose (at pH 5.0 and 30°C) [Harreither 2012b]; 1.6 s-1 for D-glucose (at pH 5.0 and 30°C) [Harreither 2012b]; 2.1 s-1 for cellobiose (at pH 5.0 and 30°C) [Harreither 2012b]; 2.3 s-1 for lactose (at pH 5.0 and 30°C) [Harreither 2012b]; 4 s-1 for 2,6-dichlorophenol indophenol (at pH 5.0 and 30°C) [Harreither 2012b]; 4.9 s-1 for cytochrome c (at pH 5.0 and 30°C) [Harreither 2012b]
kcat/KM in Stachybotrys bisbyi: 0.01 mM-1 s-1 for maltose (at pH 5.5 and 30°C) [Harreither 2011]; 0.014 mM-1 s-1 for D-glucose (at pH 5.5 and 30°C) [Harreither 2011]; 109 mM-1 s-1 for lactose (at pH 5.5 and 30°C) [Harreither 2011]; 117 mM-1 s-1 for cellobiose (at pH 5.5 and 30°C) [Harreither 2011]; 0.007 mM-1 s-1 for D-glucose (at pH 5.0 and 30°C) [Harreither 2012b]; 0.009 mM-1 s-1 for maltose (at pH 5.0 and 30°C) [Harreither 2012b]; 71 mM-1 s-1 for lactose (at pH 5.0 and 30°C) [Harreither 2012b]; 320 mM-1 s-1 for cellobiose (at pH 5.0 and 30°C) [Harreither 2012b]; 1000 mM-1 s-1 for cytochrome c (at pH 5.0 and 30°C) [Harreither 2012b]; 1700 mM-1 s-1 for 2,6-dichlorophenol indophenol (at pH 5.0 and 30°C) [Harreither 2012b]
Specific activity in Stachybotrys bisbyi: 2.2 µmol/min/mg (after 14.8fold purification, at pH 4.0 and 37°C) [Harreither 2011]; 2.7 µmol/min/mg (after 14.8fold purification, at pH 4.5 and 37°C) [Harreither 2011]
Subunits in Stachybotrys bisbyi: x * 100000, SDS-PAGE [Harreither 2011]; x * 86688, calculated from amino acid sequence [Harreither 2011]
Molecular weight in Stachybotrys bisbyi: 86688 Da (x * 86688, calculated from amino acid sequence) [Harreither 2011]; 100000 Da (x * 100000, SDS-PAGE) [Harreither 2011]
pH optimum in Stachybotrys bisbyi: 4.5 [Harreither 2011]
pI in Stachybotrys bisbyi: 4.3 (isoelectric focusing) [Harreither 2011]; 5.1 (calculated from amino acid sequence) [Harreither 2011]
Purification in Stachybotrys bisbyi: DEAE-Sepharose column chromatography and phenyl-Source column chromatography [Harreither 2011]
Application in Stachybotrys bisbyi: biotechnology (class II cellobiose dehydrogenases are potential candidates for glucose biosensors and biofuel cell anodes) [Harreither 2012b]
Names used in Stachybotrys bisbyi: Cdh [Harreither 2011, Harreither 2012b]

Protein in Trametes hirsuta: MB 50 [Ludwig 2004]; IFO 4917 [Nakagame 2006]; white-rot basidiomycota [Nyanhongo 2007]; studied in [Scheiblbrandner 2020]
Natural substrates and products in Trametes hirsuta: proposed role of the enzyme in the early events of lignocellulose degradation and wood colonisation [Ludwig 2004]; cellobiose + acceptor -> cellobiono-1,5-lactone + reduced acceptor [Nakagame 2006]
Substrates and products in Trametes hirsuta: lactose + 2,6-dichlorophenol indophenol -> 4-O-(beta-D-galactopyranosyl)-D-glucono-1,5-lactone + reduced 2,6-dichlorophenol indophenol [Ludwig 2004]; lactose + cytochrome c -> 4-O-(beta-D-galactopyranosyl)-D-glucono-1,5-lactone + reduced cytochrome c [Ludwig 2004, Nakagame 2006]; cellobiose + 2,6-dichlorophenolindophenol -> cellobiono-1,5-lactone + reduced 2,6-dichlorophenolindophenol (DCPIP, activity assay) [Nakagame 2006]; cellobiose + 3,5-di-tert-butylbenzoquinone <=> cellobiono-1,5-lactone + reduced 3,5-di-tert-butylbenzoquinone [Nakagame 2006]; cellobiose + K3Fe(CN)6 <=> cellobiono-1,5-lactone + reduced K3Fe(CN)6 [Nakagame 2006]; cellotetraose + acceptor -> cellotetraono-1,5-lactone + reduced acceptor [Nakagame 2006]; cellotriose + 2,6-dichlorophenolindophenol <=> cellotriono-1,5-lactone + reduced 2,6-dichlorophenolindophenol [Nakagame 2006]; lactose + acceptor -> 4-O-(beta-D-galactopyranosyl)-D-glucono-1,5-lactone + reduced acceptor [Nakagame 2006]; cellobiose + 2,6-dichloroindophenol -> cellobiono-1,5-lactone + reduced 2,6-dichloroindophenol (2,6-dichlorophenol-indolophenol decolouration assay) [Nyanhongo 2007]; cellopentaose + acceptor -> ? [Nyanhongo 2007]; cellotetraose + acceptor -> ? [Nyanhongo 2007]; lactose + acceptor -> ? (no activity at maltose and glucose) [Nyanhongo 2007]; cellobiose + acceptor -> cellobiono-1,5-lactone + reduced acceptor [Scheiblbrandner 2020]
Cofactors in Trametes hirsuta: flavin (haemoflavoprotein) [Ludwig 2004]; heme (haemoflavoprotein) [Ludwig 2004]; cytochrome b (type heme) [Nyanhongo 2007]; FAD [Nyanhongo 2007]; FAD (flavocytochrome. Electrochemical methods are used to study the redox potentials of the FAD and the heme b cofactors) [Scheiblbrandner 2020]; heme b (flavocytochrome. Electrochemical methods are used to study the redox potentials of the FAD and the heme b cofactors) [Scheiblbrandner 2020]
KM in Trametes hirsuta: 0.0013 mM for cytochrome c (electron acceptor) [Nakagame 2006]; 0.0122 mM for DCPIP (electron acceptor) [Nakagame 2006]; 0.0389 mM for 3,5-di-tert-butylbenzoquinone (electron acceptor) [Nakagame 2006]; 0.042 mM for cellobiose (electron donor) [Nakagame 2006]; 0.214 mM for K3Fe(CN)6 (electron acceptor) [Nakagame 2006]; 0.216 mM for cellotriose (electron donor) [Nakagame 2006]; 1.396 mM for cellotetraose (electron donor) [Nakagame 2006]; 2.126 mM for lactose (electron donor) [Nakagame 2006]; 0.042 mM for cellobiose (at pH 4.5) [Nyanhongo 2007]; 0.22 mM for cellotetraose (at pH 4.5) [Nyanhongo 2007]; 1.4 mM for cellopentaose (at pH 4.5) [Nyanhongo 2007]; 2.13 mM for lactose (at pH 4.5) [Nyanhongo 2007]
Specific activity in Trametes hirsuta: 0.08 µmol/min/mg (purification step culture filtration) [Nakagame 2006]; 0.17 µmol/min/mg (purification step ultra filtration) [Nakagame 2006]; 1.79 µmol/min/mg (purification step POROS HP2) [Nakagame 2006]; 2.64 µmol/min/mg (purification step HiLoad Superdex-200) [Nakagame 2006]; 16.3 µmol/min/mg (purification step Mono Q) [Nakagame 2006]
Molecular weight in Trametes hirsuta: 91700 Da (estimated by SDS-PAGE analysis) [Nakagame 2006]
pH optimum in Trametes hirsuta: 5 (activity assay) [Nakagame 2006]
pH range in Trametes hirsuta: 4-7 (at 40°C) [Nakagame 2006]
Temperature optimum in Trametes hirsuta: 40 °C (activity assay) [Nakagame 2006]
Temperature range in Trametes hirsuta: 60-70 °C [Nakagame 2006]
pI in Trametes hirsuta: 4.2 [Nakagame 2006]
Thermal stability in Trametes hirsuta: 40 °C (very stable below 40°C, above 60°C all activity is lost after 30 min) [Nakagame 2006]
Purification in Trametes hirsuta: using A POROS HP 2, gel filtation, a HI Load Superdex-200 and a Mono Q column [Nakagame 2006]
Application in Trametes hirsuta: industry (CDH is involved in the degradation of the two most prominent biopolymers, cellulose and lignin, CDH can produce both reagents needed for fenton chemistry, H2O2 and ferrous iron complexes, which may migrate into and disrupt the lignocellulose matrix) [Nyanhongo 2007]
Names used in Trametes hirsuta: Cdh [Ludwig 2004, Nakagame 2006, Scheiblbrandner 2020]; cellobiose dehydrogenase [Nakagame 2006]; cellobiose dehydrogenase (CDH) [Nyanhongo 2007]

References:
[Fang 1998] Fang, J.; Liu, W.; Gao, P.J. Cellobiose dehydrogenase from Schizophyllum commune: purification and study of some catalytic, inactivation, and cellulose-binding properties (1998), Arch. Biochem. Biophys., 353, 37-46.
[Henriksson 2000] Henriksson, G.; Johansson, G.; Pettersson, G. A critical review of cellobiose dehydrogenase (2000), J. Biotechnol., 10, 93-113.
[Ludwig 2004] Ludwig, R.; Salamon, A.; Varga, J.; Zamocky, M.; Peterbauer, C.K.; Kulbe, K.D.; Haltrich, D. Characterization of cellobiose dehydrogenase from the white rot fungi Trametes pubescens and Trametes villosa (2004), Appl. Microbiol. Biotechnol., 64, 213-222.
[Nakagame 2006] Nakagame, S.; Furujyo, A.; Sugiura, J. Purification and characterization of cellobiose dehydrogenase from white-rot basidiomycete Trametes hirsuta (2006), Biosci. Biotechnol. Biochem., 70, 1629-1635.
[Zamocky 2006] Zamocky, M.; Ludwig, R.; Peterbauer, C.; Hallberg, B.M.; Divne, C.; Nicholls, P.; Haltrich, D. Cellobiose dehydrogenase--a flavocytochrome from wood-degrading, phytopathogenic and saprotropic fungi (2006), Curr. Protein Pept. Sci., 7, 255-280.
[Vanhulle 2007] Vanhulle, S.; Enaud, E.; Trovaslet, M.; Nouaimeh, N.; Bols, C.; Keshavarz, T.; Tron, T.; Sannia, G.; Corbisier, A. Overlap of laccases/cellobiose dehydrogenase activities during the decolourization of anthraquinonic dyes with close chemical structures by Pycnoporus strains (2007), Enzyme Microb. Technol., 40, 1723-1731.
[Nyanhongo 2007] Nyanhongo, G.S.; Guebitz, G.; Sukyai, P.; Leitner, C.; Haltrich, D.; Ludwig, R. Oxidoreductases from Trametes spp. in biotechnology: a wealth of catalytic activity (2007), Food Technol. Biotechnol., 45, 250-268.
[Harreither 2009] Harreither, W.; Sygmund, C.; Duenhofen, E.; Vicuna, R.; Haltrich, D.; Ludwig, R. Cellobiose dehydrogenase from the ligninolytic basidiomycete Ceriporiopsis subvermispora (2009), Appl. Environ. Microbiol., 75, 2750-2757.
[Harreither 2011] Harreither, W.; Sygmund, C.; Augustin, M.; Narciso, M.; Rabinovich, M.L.; Gorton, L.; Haltrich, D.; Ludwig, R. Catalytic properties and classification of cellobiose dehydrogenases from Ascomycetes (2011), Appl. Environ. Microbiol., 77, 1804-1815.
[Harreither 2012b] Harreither, W.; Nicholls, P.; Sygmund, C.; Gorton, L.; Ludwig, R. Investigation of the pH-dependent electron transfer mechanism of ascomycetous class II cellobiose dehydrogenases on electrodes (2012), Langmuir, 28, 6714-6723.
[Sulej 2013a] Sulej, J.; Janusz, G.; Osinska-Jaroszuk, M.; Malek, P.; Mazur, A.; Komaniecka, I.; Choma, A.; Rogalski, J. Characterization of cellobiose dehydrogenase and its FAD-domain from the ligninolytic basidiomycete Pycnoporus sanguineus (2013), Enzyme Microb. Technol., 53, 427-437.
[Sulej 2021] Sulej, J.; Jaszek, M.; Osinska-Jaroszuk, M.; Matuszewska, A.; Bancerz, R.; Janczarek, M. Natural microbial polysaccharides as effective factors for modification of the catalytic properties of fungal cellobiose dehydrogenase (2021), Arch. Microbiol., 203, 4433-4448 .
[Scheiblbrandner 2020] Scheiblbrandner, S.; Ludwig, R. Cellobiose dehydrogenase Bioelectrochemical insights and applications (2020), Bioelectrochemistry, 131, 107345 .